MNXR123191: reaction in the MetaNetX namespace

Reaction: a ligated tRNA with a 2'-5' linkage (MNXM148800) = an [RNA]-3'-ribonucleoside-2',3'-cyclophosphate (MNXM727720) + a 3'-half-tRNA molecule with a 5'-OH end (MNXM729271)
Not balanced or not checked.
Compounds:
- a ligated tRNA with a 2'-5' linkage (MNXM148800; metacycM:ligated-tRNAs-with-2prime-5prime-linkage)
- an [RNA]-3'-ribonucleoside-2',3'-cyclophosphate (MNXM727720; metacycM:Cyclic-Phosphate-Terminated-RNAs), C5H6O9P2*2, charge -2, SMILES [*]OP(=O)([O-])OC[C@H]1O[C@@H]([*])[C@@H]2OP(=O)([O-])O[C@@H]21
- a 3'-half-tRNA molecule with a 5'-OH end (MNXM729271; metacycM:Pre-tRNA-3-prime-half-molecules), C5H8O7P*2, charge -1, SMILES [*]OP(=O)([O-])O[C@H]1[C@@H](O)[C@H]([*])O[C@@H]1CO
EC numbers: 6.5.1

The same reaction in each source database:
- MetaCyc RXN0-5062: a 5'-half-tRNA molecule with a 2',3'-cyclic phosphate end + a 3'-half-tRNA molecule with a 5'-OH end <=> a ligated tRNA with a 2'-5' linkage
